Pathway figure: Visualization of identified KEGG Cell Cycle pathway routes
Paper: A framework using topological pathways for deeper analysis of transcriptome data. Yue Zhao, et al. BMC Genomics. 2020;21(Suppl 1):834. PMC7057456, F3
Candidate Homo sapiens genes, from OCR of the figure and alias matching: SMC3, RAD21, SMAD4, MDM2, SKP2, APC, CDC20, PCNA, CDC25A, CDK2, CDK7, CDC45, E2F4, ORC2, ORC3

Caption: Visualization of identified KEGG Cell Cycle pathway routes. Each node is highlighted with four squares corresponding to G1, S, G2, and M phases. The four phases are respectively colored purple, blue, yellow, orange
